Organism: Bacillus amyloliquefaciens FZB42
Source: RegPrecise 3
Regulator type: Transcription factor
Size: 2 genes in 2 operons
Method: comparative genomics reconstruction; positions are relative to the first gene's start codon

Regulated operons:
Operon pdxO2
  Site: CTGACAT-(16)-CTGTACC-(7)-ATGTCAG at -104 (score 12.5)
  pdxO2 (RBAM_005780): Pyridoxamine 5'-phosphate oxidase-related, FMN-binding
Operon dapA
  Site: CTGACAT-(16)-CTGTACC-(7)-ATGTCAT at -101 (score 11.6)
  dapA (RBAM_005640): Dihydrodipicolinate synthase (EC 4.2.1.52)

Regulon: PdxQ regulon
Biological process: Pyridoxine/pyridoxal homeostasis
Regulator family: GntR/MocR
Regulator locus tag: RBAM_005770
Regulog: PdxQ - Bacillales
